A mathematical model

Component GSH
  values: V = 0.00344 flux, Kms = 0.49 millimolar, Kmp = 0.49 millimolar, Kmq = 0.49 millimolar, Keq = 0.49 millimolar
  d(GSH)/dtime = V / Kms * (SDLGSH - GSH * D_lactate / Keq) / (1 + SDLGSH / Kms + GSH / Kmp + D_lactate / Kmq)
Component HTA
  values: HTA = 0 millimolar
Component SDLGSH
  values: V = 0.0812 flux, Kms = 0.61 millimolar, Kmp = 0.61 millimolar, Keq = 0.61 millimolar
  d(SDLGSH)/dtime = V / Kms * (HTA - SDLGSH / Keq) / (1 + HTA / Kms + SDLGSH / Kmp)
Component D_lactate
  values: D_lactate = 0 millimolar

This is Glyoxalase Pathway Model from Martins et al 2001 (CellML model).

Publication: PMID 11453985

In 2001, Margarida Martins et al published a paper which studied the kinetics of glyoxalase I and II in situ within Saccharomyces cerevisiae cells. The glyoxalase pathway is an enzymatic system which is widely distributed in living organisms (see below). One possible physiological function of the pathway may be the detoxification of the cytotoxin methylglyoxal, a by-product of metabolism. Another essential role of the glyoxalase pathway may be preventing the synthesis of advanced glycation end-products (AGE). These macromolecules are associated with diabetes mellitus and Alzheimer's disease.
For the reasons stated above, Margarida Martins et al believe it is important to understand how the glyoxalase system works in the detoxification of methylglyoxal in vivo. They addressed this problem by studying the kinetics of both enzymes in situ using permeabilised yeast cells.
The complete original paper reference is cited below:
In situ kinetic analysis of glyoxalase I and glyoxalase II in Saccharomyces cerevisiae, Margarida Martins, A. et al, 2001, Eur. J. Biochem , 268, 3930-3936. PubMed ID: 11453985
The raw CellML description of the glyoxalase pathway model can be downloaded in various formats as described in . For an example of a more complete documentation of another real reaction pathway, see The Bhalla Iyengar EGF Pathway Model, 1999.
In CellML, models are thought of as connected networks of discrete components. These components may correspond to physiologically separated regions or chemically distinct objects, or may be useful modelling abstractions. This pathway model has ten components representing chemically distinct objects (seven chemical species and three reactions). The CellML rendering of the glyoxalase pathway model is shown in (the different shapes in the diagram are explained in the notation guide). The action of a catalyst on a reaction is again represented by dashed lines.